L-lysine biosynthesis via DAP pathway in Salmonella dublin (strain CT_02021853)

Class: Amino-acid biosynthesis

Sub-pathway: (S)-tetrahydrodipicolinate from L-aspartate
Step 4 of 4: 4-hydroxy-tetrahydrodipicolinate reductase, gene dapB (SeD_A0069), UniProt B5FHF8, EC 1.17.1.8
  (S)-2,3,4,5-tetrahydrodipicolinate + NAD(+) + H2O = (2S,4S)-4-hydroxy-2,3,4,5-tetrahydrodipicolinate + NADH + H(+) [RHEA:35323]
  (S)-2,3,4,5-tetrahydrodipicolinate + NADP(+) + H2O = (2S,4S)-4-hydroxy-2,3,4,5-tetrahydrodipicolinate + NADPH + H(+) [RHEA:35331]
  Location: Cytoplasm
  Evidence for the pathway: by sequence model

Sub-pathway: LL-2,6-diaminopimelate from (S)-tetrahydrodipicolinate (succinylase route)
Step 1 of 3: 2,3,4,5-tetrahydropyridine-2,6-dicarboxylate N-succinyltransferase, gene dapD (SeD_A0234), UniProt B5FJ13, EC 2.3.1.117
  (S)-2,3,4,5-tetrahydrodipicolinate + succinyl-CoA + H2O = (S)-2-succinylamino-6-oxoheptanedioate + CoA [RHEA:17325]
  Location: Cytoplasm
  Evidence for the pathway: by sequence model
Step 3 of 3: Succinyl-diaminopimelate desuccinylase, gene dapE (SeD_A2849), UniProt B5FQH3, EC 3.5.1.18
  N-succinyl-(2S,6S)-2,6-diaminopimelate + H2O = (2S,6S)-2,6-diaminopimelate + succinate [RHEA:22608]
  Cofactors: Zn(2+), Co(2+)
  Function: Catalyzes the hydrolysis of N-succinyl-L,L-diaminopimelic acid (SDAP), forming succinate and LL-2,6-diaminopimelate (DAP), an intermediate involved in the bacterial biosynthesis of lysine and meso-diaminopimelic acid, an essential component of bacterial cell walls.
  Evidence for the pathway: by sequence model

Sub-pathway: DL-2,6-diaminopimelate from LL-2,6-diaminopimelate
Step 1 of 1: Diaminopimelate epimerase, gene dapF (SeD_A4334), UniProt B5FNU5, EC 5.1.1.7
  (2S,6S)-2,6-diaminopimelate = meso-2,6-diaminopimelate [RHEA:15393]
  Location: Cytoplasm
  Function: Catalyzes the stereoinversion of LL-2,6-diaminopimelate (L,L-DAP) to meso-diaminopimelate (meso-DAP), a precursor of L-lysine and an essential component of the bacterial peptidoglycan.
  Evidence for the pathway: by sequence model
